Pathway figure: Altering host gene expression by disrupting transcriptional regulators
Paper: Pathogenic Biohacking: Induction, Modulation and Subversion of Host Transcriptional Responses by Listeria monocytogenes. Matthew J. G. Eldridge, et al. Toxins (Basel). 2020 May;12(5):294. PMC7290974, F4
Candidate Homo sapiens genes, from OCR of the figure and alias matching: MYD88, TRAF6, PML

Caption: Altering host gene expression by disrupting transcriptional regulators. (A) The Lm effector internalin C (InlC) is produced and secreted when bacteria enter the host cytosol. InlC binds to IKKα and blocks IκB phosphorylation and degradation thereby inhibiting NF-κB nuclear translocation and the transcription of NF-κB-regulated gene. (B) Listeriolysin (LLO) blocks the phosphorylation of multiple enzymes in the Mitogen-activated protein kinase (MAPK) pathway thereby inhibiting the activation of downstream transcription factors such as c-Jun. LLO also induces proteolysis of ubiquitin and Small ubiquitin-like modifier (SUMO) E2-conjugating enzymes, causing a global decrease in ubiquitylated and SUMOlyated proteins, many of which, are transcription factors. The transcription regulator promyelocytic leukemia protein (PML) also undergoes deSUMOlyation in response to LLO, causing it multimerize and induce anti-Listeria responses.
